Text mining of the figure suggests these Homo sapiens genes: MTOR, EIF4E, RHEB, TSC2, RAC1, BCR, SYK, CD19, CDC37, RBL2, PTEN, BAD, MEI1, PI3, RXRA, MDM2

Caption: Significantly up-regulated genes during analysed training periods in Arabian horse blood that belong to the PI3K-Akt signalling pathway (KEGG ecb04151). Pathway presents the genes identified as differentially expressed (adjusted p-value < 0.05) between the T2 vs. T3 periods (bold highlight) and between T0 vs. T3 (pink highlight)
Paper: Transcriptome profiling of Arabian horse blood during training regimens. Katarzyna Ropka-Molik, et al. BMC Genet. 2017;18:31. PMC5382464, F2
Pathway figure: Significantly up-regulated genes during analysed training periods in Arabian horse blood that belong to the PI3K-Akt signalling pathway (KEGG ecb04151)
